Pathway figure: Microenvironmental regulation of oligodendrocyte replacement and remyelination in spinal cord injury
Paper: Microenvironmental regulation of oligodendrocyte replacement and remyelination in spinal cord injury. Arsalan Alizadeh, et al. J Physiol. 2016 Jul 1;594(13):3539-3552. PMC4929323, F2
Candidate Homo sapiens genes, from OCR of the figure and alias matching: NRG1, LIF, LIFR, STAT3, RHO, MTOR, ERBB4, ERBB3

Caption: Schematic diagram showing identified extracellular and intracellular signals involved in regulation of NPCs and OPCs. A, endothelin‐1 (ET‐1) is a soluble factor produced by reactive astrocytes that increases astrocyte expression of Jagged1 (a Notch signalling ligand). Astrocyte derived Jagged‐1 activates Notch signalling in OPCs, and inhibits oligodendrocyte differentiation and remyelination (Hammond et al. ). B, LIF promotes OPC differentiation and remyelination through activation of STAT‐3 signalling in OPCs (Mayer et al. ; Rittchen et al. ). C, CSPGs inhibit oligodendrocyte growth and myelination through LAR and RPTP‐σ signalling pathways and activation of Rho/ROCK pathway in both NPCs and OPCs (Lau et al. ; Pendleton et al. ; Dyck et al. ). D, Nrg‐1 and its signalling receptors form a major regulatory network of oligodendrocyte development and maturation. Nrg‐1 can bind to ErbB3 and ErbB4 with high affinity (Carraway & Cantley, ). Upon binding to Nrg‐1, ErbB receptors can form homo‐ or heterodimers and activate multiple pathways through their intracellular tyrosine kinase domain. Nrg‐1 signalling has been shown to activate Jak/STAT, Erk/MAPK and PI3/Akt that are associated with cell survival, proliferation and differentiation (Gambarotta et al. ; Shyu et al. ; Liu X et al. ; Li et al. , ; Brinkmann et al. ; Mei & Xiong, ; Guo et al. ; Pirotte et al. ; Syed et al. ; Jabbour et al. ; Liu Z et al. ; Ortega et al. ; Tao et al. ; Gauthier et al. ). However, the impact of each specific ErbB receptor in mediating Nrg‐1 effects on each stage of oligodendrocyte lineage development and myelination remains to be elucidated.
